PKN2 (protein kinase N2)
Homo sapiens, PhosphoSitePlus regulatory sites

Protein type: EC 2.7.11.13; KINASE; Kinase, protein; Protein kinase, AGC; Protein kinase, Ser/Thr (non-receptor)
UniProt: Q16513

Modified sites with a known effect (4):
- T814 phosphorylation: GMGYGDRtSTFCGTP | domain Pkinase | function: enzymatic activity, induced | PMID 19723632
- S815 phosphorylation: MGYGDRTsTFCGTPE | domain Pkinase | function: enzymatic activity, induced | PMID 19723632
- T816 phosphorylation: GYGDRTStFCGTPEF | domain Pkinase | function: enzymatic activity, induced | PMID 10753910; 19723632
- T958 phosphorylation: TSEAPILtPPREPRI | domain Pkinase_C | function: molecular association, regulation; enzymatic activity, inhibited; protein conformation; phosphorylation; enzymatic activity, induced | process: signaling pathway regulation | protein binding: 14-3-3 beta (induced); PDK1 (disrupted) | note: mTORC1-mediated nutrient signaling | PMID 17446865; 19723632; 31451768
